# NPR2
Organism: Homo sapiens
Protein name: Atrial natriuretic peptide receptor 2

Ligands in cell-cell communication lists:
- NPPC (C-type natriuretic peptide): listed by Baccin 2019 (via LIANA), CellCall (via LIANA), CellChatDB (via LIANA), CellChatDB v2, CellPhoneDB (via LIANA), CellTalkDB, Cellinker (via LIANA), ConnectomeDB2025, EMBRACE (via LIANA), Guide to Pharmacology (via LIANA), LIANA consensus, LRdb, NicheNet v1, NicheNet v2, OmniPath ligrecextra, Qiao 2014, Ramilowski 2015, connectomeDB2020, iTALK; NPR2 signalling; secreted signaling; KEGG: hsa04080; secreted ligand; literature supported; stimulation; PMID 29934642, 11952095, 1309330, 12709393, 1672777, 19805384, 1660465
- NPPB (Natriuretic peptides B): listed by CellPhoneDB (via LIANA), CellTalkDB, Cellinker (via LIANA), ConnectomeDB2025, HPMR (via LIANA), LIANA consensus, LRdb, NicheNet v1, NicheNet v2, OmniPath ligrecextra, Qiao 2014, Ramilowski 2015, connectomeDB2020, iTALK; secreted ligand; literature supported; stimulation; PMID 26198319, 32196115, 32103204, 2570358, 1672777, 1309330, 1660465
- NPPA (Natriuretic peptides A): listed by CellPhoneDB (via LIANA), CellTalkDB, ConnectomeDB2025, LIANA consensus, NicheNet v1, NicheNet v2, Qiao 2014, connectomeDB2020; secreted ligand; predicted; PMID 32103204, 1672777, 1660465, 1309330
- FAP (Prolyl endopeptidase FAP): listed by Cellinker (via LIANA), NicheNet v2
- Adenosine triphosphate: listed by MetaLinksDB; metabolite binding; score 511
- Calcium: listed by MetaLinksDB; metabolite binding; score 552
- Chloride ion: listed by MetaLinksDB; metabolite binding; score 735
- Glycerol: listed by MetaLinksDB; metabolite binding; score 517
- Oleic acid: listed by MetaLinksDB; metabolite binding; score 517
- Sulfate: listed by MetaLinksDB; metabolite binding; score 760